One subsystem of iAF1260b, a genome-scale metabolic model of Escherichia coli str. K-12 substr. MG1655: 1 reaction and 2 genes.
The model file names no subsystems; reactions are grouped by the subsystem or pathway that their identifiers have in BiGG, VMH, KEGG or MetaCyc, so a group may be only a fragment of its pathway.

1. HCO3 equilibration reaction, EC 4.2.1.1
   CO2 + H2O ⇌ H+ + Bicarbonate  (cytosol)
   Genes: cynT [b0339] or can [b0126]

Genes: cynT, can

Subsystem: Butanoate metabolism